Regulon: LtbR regulon
Organism: Corynebacterium amycolatum SK46
Source: RegPrecise 3
Regulator type: Transcription factor
Regulation mode: repressor
Size: 3 genes in 2 operons
Method: comparative genomics reconstruction; positions are relative to the first gene's start codon
Biological process: Tryptophan biosynthesis; Leucine biosynthesis
Regulator family: IclR
Regulator locus tag: CORAM0001_0735
Regulog: LtbR - Corynebacteriaceae

Regulated operons:
Operon ltbR
  Sites: TATCTCAAGGAATGAGATG at -32 (score 4.8); AATATCATGACATGGGACA at -11 (score 4.1)
  ltbR (CORAM0001_0735): Leucine and tryptophan biosynthesis transcriptional regulator LtbR, IclR family
Operon leuC-leuD
  Sites: TGTCCCATGTCATGATATT at -73 (score 4.1); CATCTCATTCCTTGAGATA at -52 (score 4.8)
  leuC (CORAM0001_0736): 3-isopropylmalate dehydratase large, subunit (EC 4.2.1.33)
  leuD (CORAM0001_0737): 3-isopropylmalate dehydratase, small subunit (EC 4.2.1.33)
